Ultrasound-assisted oxidative desulfurization of model fuel oil using HPW/Al2O3/PANI composite: experimental and kinetic modeling
Ultrasound-assisted oxidative desulfurization of model fuel oil using HPW/Al2O3/PANI composite: experimental and kinetic modeling. Masoumeh Ezati, et al. Sci Rep. 2026;16(NA). PMC12808257, F11

Reaction pathway of oxidation of BT and DBT in the ODS process

Candidate Homo sapiens genes, from OCR of the figure and alias matching: DBT
